Pentose phosphate pathway in an organism that the file does not name
Subsystem of Published model iMA945, a genome-scale metabolic model of an organism that the file does not name. It holds 10 reactions.
The model file names no subsystems; reactions are grouped by the subsystem or pathway that their identifiers have in BiGG, VMH, KEGG or MetaCyc, so a group may be only a fragment of its pathway.

1. glucose 6-phosphate dehydrogenase (G6PDH2r), EC 1.1.1.363, 1.1.1.49
   g6p + nadp <=> 6pgl + h + nadph  (cytoplasm)

2. 6-phosphogluconolactonase (PGL), EC 3.1.1.31
   6pgl + h2o => 6pgc + h  (cytoplasm)

3. 6-phosphogluconate dehydratase (EDD), EC 4.2.1.12
   6pgc => 2ddg6p + h2o  (cytoplasm)

4. 2-dehydro-3-deoxy-phosphogluconate aldolase (EDA), EC 4.1.2.14, 4.1.2.55
   2ddg6p => g3p + pyr  (cytoplasm)

5. transaldolase (TALA), EC 2.2.1.2
   g3p + s7p <=> e4p + f6p  (cytoplasm)

6. transketolase (TKT2), EC 2.2.1.1
   e4p + xu5p-D <=> f6p + g3p  (cytoplasm)

7. transketolase (TKT1), EC 2.2.1.1
   r5p + xu5p-D <=> g3p + s7p  (cytoplasm)

8. phosphogluconate dehydrogenase (GND), EC 1.1.1.351, 1.1.1.44
   6pgc + nadp => co2 + nadph + ru5p-D  (cytoplasm)

9. ribulose 5-phosphate 3-epimerase (RPE), EC 5.1.3.1
   ru5p-D <=> xu5p-D  (cytoplasm)

10. ribose-5-phosphate isomerase (RPI), EC 5.3.1.6
   r5p <=> ru5p-D  (cytoplasm)